SynGO synapse annotation of Rab27b
Organism: Rattus norvegicus
Type: Gene Ontology causal activity model
Rationale: Impairment of synaptic vesicle recycling was detected by measuring FM4-64FX uptake in neurons transfected with mutant but not wild type forms of Rab27b. Literal excerpt: "Interestingly, we found that both GTP- and GDP-preferring Rab27b mutants profoundly impair stimulus-dependent recycling of SVs. Similar effects have been observed using functionally equivalent mutants of other Rab GTPases, including the closely related Rab3 proteins (Schlüter et al., 2002; Star et al., 2005).". Experimental description: Sequencing of cDNA encoded by plasmid. Not mentioned in the paper. 19/01/2017 Pim Note: please note that the expert that created this annotation is part of the lab that created this publication. The species information is therefore derived from direct communication with the authors. 2/3/2017 Pim The functional studies in Fig.7 use a OE protein. Author reports a rat species for this copnstruct.

Annotated activities:
1. activity of Rab27b [PMID 20926670]
   part of: synaptic vesicle endocytosis (occurs in hippocampal formation) [PMID 20926670]

Gene products: Rab27b